MNXR175468: GDPREDUCT-RXN.c

Reaction: GDP + H(+) + Red-Thioredoxin = dGDP + Ox-Thioredoxin + H2O
Mass and charge balanced.
Compounds:
- GDP (MNXM1103285; chebi:58189), C10H12N5O11P2, charge -3, SMILES NC1=NC2=C(N=CN2[C@@H]2O[C@H](COP(=O)([O-])OP(=O)([O-])[O-])[C@@H](O)[C@H]2O)C(=O)N1
- H(+) (MNXM1; mnx:PROTON), H, charge 1, SMILES [H+]
- Red-Thioredoxin (MNXM741336; seedM:cpd28060), C10H14N4O4S2*4, charge 0, SMILES [*][NH2+]C(C[S-])C(=O)NC([*])C(=O)NC([*])C(=O)NC(CS)C([*])=O
- dGDP (MNXM436; chebi:58595), C10H12N5O10P2, charge -3, SMILES NC1=NC2=C(N=CN2[C@H]2C[C@H](O)[C@@H](COP(=O)([O-])OP(=O)([O-])[O-])O2)C(=O)N1
- Ox-Thioredoxin (MNXM729080; seedM:cpd27735), C10H13N4O4S2*4, charge 1, SMILES [*][NH2+]C1CSSCC(C([*])=O)NC(=O)C([*])NC(=O)C([*])NC1=O
- H2O (WATER; mnx:WATER), H2O, charge 0, SMILES [H]O[H]
EC numbers: 1.17.4.1 (ribonucleoside-diphosphate reductase)

The same reaction in each source database:
- ModelSEED rxn19771 (GDPREDUCT-RXN.c): H2O + dGDP + Ox-Thioredoxin = GDP + Red-Thioredoxin
- ModelSEED rxn27875 (GDPREDUCT-RXN.d): H2O + dGDP + Ox-Thioredoxin = GDP + Red-Thioredoxin
